vinclozolin (part 4 of 4)
Rattus norvegicus, Comparative Toxicogenomics Database, MeSH C025643

- [Dibutyl Phthalate co-treated with Diethylhexyl Phthalate co-treated with vinclozolin co-treated with prochloraz co-treated with procymidone co-treated with Linuron co-treated with epoxiconazole co-treated with Dichlorodiphenyl Dichloroethylene] results in decreased expression of GRIK2 mRNA (PMID 25607892)
- [Dibutyl Phthalate co-treated with Diethylhexyl Phthalate co-treated with vinclozolin co-treated with prochloraz co-treated with procymidone co-treated with Linuron co-treated with epoxiconazole co-treated with Dichlorodiphenyl Dichloroethylene] results in increased expression of GRIN1 mRNA (PMID 25607892)
- [Dibutyl Phthalate co-treated with Diethylhexyl Phthalate co-treated with vinclozolin co-treated with prochloraz co-treated with procymidone co-treated with Linuron co-treated with epoxiconazole co-treated with Dichlorodiphenyl Dichloroethylene] results in increased expression of GRIN2B mRNA (PMID 25607892)
- [Dibutyl Phthalate co-treated with Diethylhexyl Phthalate co-treated with vinclozolin co-treated with prochloraz co-treated with procymidone co-treated with Linuron co-treated with epoxiconazole co-treated with Dichlorodiphenyl Dichloroethylene] results in decreased expression of GRIP1 mRNA (PMID 25607892)
- [Dibutyl Phthalate co-treated with Diethylhexyl Phthalate co-treated with vinclozolin co-treated with prochloraz co-treated with procymidone co-treated with Linuron co-treated with epoxiconazole co-treated with Dichlorodiphenyl Dichloroethylene] results in increased expression of HES6 mRNA (PMID 25607892)
- [Genistein co-treated with vinclozolin] results in decreased expression of HSD3B1 mRNA (PMID 32827888)
- [Dibutyl Phthalate co-treated with Diethylhexyl Phthalate co-treated with vinclozolin co-treated with prochloraz co-treated with procymidone co-treated with Linuron co-treated with epoxiconazole co-treated with Dichlorodiphenyl Dichloroethylene] results in increased expression of IGF2R mRNA (PMID 25607892)
- [Dibutyl Phthalate co-treated with Diethylhexyl Phthalate co-treated with vinclozolin co-treated with prochloraz co-treated with procymidone co-treated with Linuron co-treated with epoxiconazole co-treated with Dichlorodiphenyl Dichloroethylene] results in decreased expression of IL1RAPL1 mRNA (PMID 25607892)
- vinclozolin inhibits the reaction [Testosterone results in increased expression of KLK4 protein] (PMID 27684650)
- [Genistein co-treated with vinclozolin] results in increased expression of KRT17 mRNA (PMID 23160963)
- [vinclozolin co-treated with procymidone] results in increased expression of LHB protein (PMID 12563111)
- [Dibutyl Phthalate co-treated with Diethylhexyl Phthalate co-treated with vinclozolin co-treated with prochloraz co-treated with procymidone co-treated with Linuron co-treated with epoxiconazole co-treated with Dichlorodiphenyl Dichloroethylene] results in decreased expression of LRRC7 mRNA (PMID 25607892)
- [Dibutyl Phthalate co-treated with Diethylhexyl Phthalate co-treated with vinclozolin co-treated with prochloraz co-treated with procymidone co-treated with Linuron co-treated with epoxiconazole co-treated with Dichlorodiphenyl Dichloroethylene] results in increased expression of MAGI2 mRNA (PMID 25607892)
- vinclozolin results in increased phosphorylation of and results in increased activity of MAPK1 protein (PMID 27413106)
- vinclozolin results in increased phosphorylation of and results in increased activity of MAPK3 protein (PMID 27413106)
- [Dibutyl Phthalate co-treated with Diethylhexyl Phthalate co-treated with vinclozolin co-treated with prochloraz co-treated with procymidone co-treated with Linuron co-treated with epoxiconazole co-treated with Dichlorodiphenyl Dichloroethylene] results in increased expression of MDGA2 mRNA (PMID 25607892)
- [Genistein co-treated with vinclozolin] results in increased expression of MYLK2 mRNA (PMID 23160963)
- [Dibutyl Phthalate co-treated with Diethylhexyl Phthalate co-treated with vinclozolin co-treated with prochloraz co-treated with procymidone co-treated with Linuron co-treated with epoxiconazole co-treated with Dichlorodiphenyl Dichloroethylene] results in decreased expression of NF1 mRNA (PMID 25607892)
- [Genistein co-treated with vinclozolin] results in decreased expression of NGF mRNA (PMID 22317923)
- [Genistein co-treated with vinclozolin] results in increased expression of NGF mRNA (PMID 23410115)
- [Dibutyl Phthalate co-treated with Diethylhexyl Phthalate co-treated with vinclozolin co-treated with prochloraz co-treated with procymidone co-treated with Linuron co-treated with epoxiconazole co-treated with Dichlorodiphenyl Dichloroethylene] results in decreased expression of NLGN1 mRNA (PMID 25607892)
- [Dibutyl Phthalate co-treated with Diethylhexyl Phthalate co-treated with vinclozolin co-treated with prochloraz co-treated with procymidone co-treated with Linuron co-treated with epoxiconazole co-treated with Dichlorodiphenyl Dichloroethylene] affects the expression of NOTCH2 mRNA (PMID 25607892)
- [Dibutyl Phthalate co-treated with Diethylhexyl Phthalate co-treated with vinclozolin co-treated with prochloraz co-treated with procymidone co-treated with Linuron co-treated with epoxiconazole co-treated with Dichlorodiphenyl Dichloroethylene] results in increased expression of NOTCH3 mRNA (PMID 25607892)
- [Dibutyl Phthalate co-treated with Diethylhexyl Phthalate co-treated with vinclozolin co-treated with prochloraz co-treated with procymidone co-treated with Linuron co-treated with epoxiconazole co-treated with Dichlorodiphenyl Dichloroethylene] results in decreased expression of NOTCH4 mRNA (PMID 25607892)
- vinclozolin binds to and results in increased activity of NR1I2 protein (PMID 14613717)
- [Dibutyl Phthalate co-treated with Diethylhexyl Phthalate co-treated with vinclozolin co-treated with prochloraz co-treated with procymidone co-treated with Linuron co-treated with epoxiconazole co-treated with Dichlorodiphenyl Dichloroethylene] results in increased expression of NRCAM mRNA (PMID 25607892)
- [Dibutyl Phthalate co-treated with Diethylhexyl Phthalate co-treated with vinclozolin co-treated with prochloraz co-treated with procymidone co-treated with Linuron co-treated with epoxiconazole co-treated with Dichlorodiphenyl Dichloroethylene] results in decreased expression of NRG1 mRNA (PMID 25607892)
- [Dibutyl Phthalate co-treated with Diethylhexyl Phthalate co-treated with vinclozolin co-treated with prochloraz co-treated with procymidone co-treated with Linuron co-treated with epoxiconazole co-treated with Dichlorodiphenyl Dichloroethylene] results in increased expression of NRG1 mRNA (PMID 25607892)
- [Dibutyl Phthalate co-treated with Diethylhexyl Phthalate co-treated with vinclozolin co-treated with prochloraz co-treated with procymidone co-treated with Linuron co-treated with epoxiconazole co-treated with Dichlorodiphenyl Dichloroethylene] results in increased expression of NRXN1 mRNA (PMID 25607892)
- [Dibutyl Phthalate co-treated with Diethylhexyl Phthalate co-treated with vinclozolin co-treated with prochloraz co-treated with procymidone co-treated with Linuron co-treated with epoxiconazole co-treated with Dichlorodiphenyl Dichloroethylene] results in decreased expression of NRXN2 mRNA (PMID 25607892)
- [Dibutyl Phthalate co-treated with Diethylhexyl Phthalate co-treated with vinclozolin co-treated with prochloraz co-treated with procymidone co-treated with Linuron co-treated with epoxiconazole co-treated with Dichlorodiphenyl Dichloroethylene] results in decreased expression of NTRK2 mRNA (PMID 25607892)
- [vinclozolin co-treated with procymidone co-treated with Flutamide] results in decreased expression of ODC1 mRNA (PMID 17420220)
- [Genistein co-treated with vinclozolin] results in increased expression of OPRPN mRNA (PMID 29863768)
- [Dibutyl Phthalate co-treated with Diethylhexyl Phthalate co-treated with vinclozolin co-treated with prochloraz co-treated with procymidone co-treated with Linuron co-treated with epoxiconazole co-treated with Dichlorodiphenyl Dichloroethylene] results in decreased expression of PGR mRNA (PMID 25607892)
- [Genistein co-treated with vinclozolin] affects the expression of PGR mRNA (PMID 23410115)
- [Dibutyl Phthalate co-treated with Diethylhexyl Phthalate co-treated with vinclozolin co-treated with prochloraz co-treated with procymidone co-treated with Linuron co-treated with epoxiconazole co-treated with Dichlorodiphenyl Dichloroethylene] results in decreased expression of PRKN mRNA (PMID 25607892)
- [Genistein co-treated with vinclozolin] results in increased expression of PROL1 mRNA (PMID 23410115)
- [Genistein co-treated with vinclozolin] results in increased expression of PVALB mRNA (PMID 23160963)
- [Genistein co-treated with vinclozolin] results in increased expression of PYGM mRNA (PMID 23160963)
- Testosterone inhibits the reaction [vinclozolin affects the localization of RELA protein] (PMID 20056826)
- vinclozolin results in increased phosphorylation of and affects the localization of and affects the activity of RELA protein (PMID 18629315)
- [Dibutyl Phthalate co-treated with Diethylhexyl Phthalate co-treated with vinclozolin co-treated with prochloraz co-treated with procymidone co-treated with Linuron co-treated with epoxiconazole co-treated with Dichlorodiphenyl Dichloroethylene] results in increased expression of RELN mRNA (PMID 25607892)
- [Dibutyl Phthalate co-treated with Diethylhexyl Phthalate co-treated with vinclozolin co-treated with prochloraz co-treated with procymidone co-treated with Linuron co-treated with epoxiconazole co-treated with Dichlorodiphenyl Dichloroethylene] results in decreased expression of ROBO1 mRNA (PMID 25607892)
- [Dibutyl Phthalate co-treated with Diethylhexyl Phthalate co-treated with vinclozolin co-treated with prochloraz co-treated with procymidone co-treated with Linuron co-treated with epoxiconazole co-treated with Dichlorodiphenyl Dichloroethylene] results in decreased expression of RXRA mRNA (PMID 25607892)
- vinclozolin inhibits the reaction [Testosterone Propionate results in increased expression of SCGB2A2 mRNA] (PMID 11376863)
- [Dibutyl Phthalate co-treated with Diethylhexyl Phthalate co-treated with vinclozolin co-treated with prochloraz co-treated with procymidone co-treated with Linuron co-treated with epoxiconazole co-treated with Dichlorodiphenyl Dichloroethylene] results in decreased expression of SHANK2 mRNA (PMID 25607892)
- [Dibutyl Phthalate co-treated with Diethylhexyl Phthalate co-treated with vinclozolin co-treated with prochloraz co-treated with procymidone co-treated with Linuron co-treated with epoxiconazole co-treated with Dichlorodiphenyl Dichloroethylene] results in decreased expression of SLC1A2 mRNA (PMID 25607892)
- [Dibutyl Phthalate co-treated with Diethylhexyl Phthalate co-treated with vinclozolin co-treated with prochloraz co-treated with procymidone co-treated with Linuron co-treated with epoxiconazole co-treated with Dichlorodiphenyl Dichloroethylene] results in decreased expression of SLC1A6 mRNA (PMID 25607892)
- [Dibutyl Phthalate co-treated with Diethylhexyl Phthalate co-treated with vinclozolin co-treated with prochloraz co-treated with procymidone co-treated with Linuron co-treated with epoxiconazole co-treated with Dichlorodiphenyl Dichloroethylene] results in decreased expression of SLIT1 mRNA (PMID 25607892)
- [Dibutyl Phthalate co-treated with Diethylhexyl Phthalate co-treated with vinclozolin co-treated with prochloraz co-treated with procymidone co-treated with Linuron co-treated with epoxiconazole co-treated with Dichlorodiphenyl Dichloroethylene] results in decreased expression of SPTBN2 mRNA (PMID 25607892)
- [Dibutyl Phthalate co-treated with Diethylhexyl Phthalate co-treated with vinclozolin co-treated with prochloraz co-treated with procymidone co-treated with Linuron co-treated with epoxiconazole co-treated with Dichlorodiphenyl Dichloroethylene] results in increased expression of STMN2 mRNA (PMID 25607892)
- [Dibutyl Phthalate co-treated with Diethylhexyl Phthalate co-treated with vinclozolin co-treated with prochloraz co-treated with procymidone co-treated with Linuron co-treated with epoxiconazole co-treated with Dichlorodiphenyl Dichloroethylene] results in decreased expression of STS mRNA (PMID 25607892)
- [Dibutyl Phthalate co-treated with Diethylhexyl Phthalate co-treated with vinclozolin co-treated with prochloraz co-treated with procymidone co-treated with Linuron co-treated with epoxiconazole co-treated with Dichlorodiphenyl Dichloroethylene] results in increased expression of STXBP1 mRNA (PMID 25607892)
- [Dibutyl Phthalate co-treated with Diethylhexyl Phthalate co-treated with vinclozolin co-treated with prochloraz co-treated with procymidone co-treated with Linuron co-treated with epoxiconazole co-treated with Dichlorodiphenyl Dichloroethylene] results in increased expression of SYNGAP1 mRNA (PMID 25607892)
- [Dibutyl Phthalate co-treated with Diethylhexyl Phthalate co-treated with vinclozolin co-treated with prochloraz co-treated with procymidone co-treated with Linuron co-treated with epoxiconazole co-treated with Dichlorodiphenyl Dichloroethylene] affects the expression of SYP mRNA (PMID 25607892)
- [Genistein co-treated with vinclozolin] affects the expression of TGFA mRNA (PMID 23410115)
- [Genistein co-treated with vinclozolin] results in decreased expression of TGFA mRNA (PMID 22317923)
- [Dibutyl Phthalate co-treated with Diethylhexyl Phthalate co-treated with vinclozolin co-treated with prochloraz co-treated with procymidone co-treated with Linuron co-treated with epoxiconazole co-treated with Dichlorodiphenyl Dichloroethylene] results in increased expression of TGFB1 mRNA (PMID 25607892)
- [Genistein co-treated with vinclozolin] results in increased expression of TNNI2 mRNA (PMID 23160963)
- [Genistein co-treated with vinclozolin] results in decreased expression of TP53 mRNA (PMID 32827888)
- [Dibutyl Phthalate co-treated with Diethylhexyl Phthalate co-treated with vinclozolin co-treated with prochloraz co-treated with procymidone co-treated with Linuron co-treated with epoxiconazole co-treated with Dichlorodiphenyl Dichloroethylene] results in increased expression of TSC2 mRNA (PMID 25607892)
- [Dibutyl Phthalate co-treated with Diethylhexyl Phthalate co-treated with vinclozolin co-treated with prochloraz co-treated with procymidone co-treated with Linuron co-treated with epoxiconazole co-treated with Dichlorodiphenyl Dichloroethylene] results in decreased expression of UNC5B mRNA (PMID 25607892)
- [Genistein co-treated with vinclozolin] results in increased expression of WAP mRNA (PMID 23160963)
- Genistein promotes the reaction [vinclozolin results in increased expression of WAP mRNA] (PMID 23160963)

Effects on cell and tissue processes:
- vinclozolin results in decreased androgen metabolic process, in Liver (PMID 25929820)
- vinclozolin results in increased apoptotic process, in Spermatozoa (PMID 23555832)
- vinclozolin affects DNA methylation, in Ovarian Follicle, Granulosa Cells (PMID 30207508)
- vinclozolin affects DNA methylation on cytosine, in Spermatozoa (PMID 31682807)
- vinclozolin affects DNA methylation on cytosine within a CG sequence, in Embryonic Germ Cells (PMID 31079544)
- vinclozolin affects DNA methylation on cytosine within a CG sequence, in Spermatogonia (PMID 31079544)
- vinclozolin affects DNA methylation on cytosine within a CG sequence, in Spermatocytes (PMID 31079544)
- vinclozolin affects DNA methylation on cytosine within a CG sequence, in Spermatids (PMID 31079544)
- vinclozolin affects DNA methylation on cytosine within a CG sequence, in Spermatozoa (PMID 31079544)
- vinclozolin affects epigenetic regulation of gene expression, in Embryonic Germ Cells (PMID 26677731)
- vinclozolin affects epigenetic regulation of gene expression, in Ovarian Follicle, Granulosa Cells (PMID 30207508)
- 4-(4-fluorophenyl)-2-(4-hydroxyphenyl)-5-(4-pyridyl)imidazole inhibits the reaction [vinclozolin results in decreased gap junction-mediated intercellular transport], in Liver, Epithelial Cells, Cell Line (PMID 27413106)
- Resveratrol inhibits the reaction [vinclozolin results in decreased gap junction-mediated intercellular transport], in Liver, Epithelial Cells, Cell Line (PMID 27413106)
- tricyclodecane-9-yl-xanthogenate inhibits the reaction [vinclozolin results in decreased gap junction-mediated intercellular transport], in Liver, Epithelial Cells, Cell Line (PMID 27413106)
- vinclozolin results in decreased gap junction-mediated intercellular transport, in Liver, Epithelial Cells, Cell Line (PMID 27413106)
- [Genistein co-treated with vinclozolin] results in increased modulation of biological quality in another organism, in Testis (PMID 32827888)
- [[Genistein co-treated with vinclozolin] results in increased modulation of biological quality in another organism] which results in increased regulation of DNA-templated transcription, in Testis (PMID 32827888)
- [[[Genistein co-treated with vinclozolin] results in increased modulation of biological quality in another organism] which results in increased regulation of DNA-templated transcription] which results in increased expression of SYCP3 mRNA, in Testis (PMID 32827888)
- vinclozolin results in increased modulation of biological quality in another organism, in Testis (PMID 32827888)
- [vinclozolin results in increased modulation of biological quality in another organism] which results in increased regulation of DNA-templated transcription, in Testis (PMID 32827888)
- [[vinclozolin results in increased modulation of biological quality in another organism] which results in increased regulation of DNA-templated transcription] which results in decreased expression of CYP17A1 mRNA, in Testis (PMID 32827888)
- [[vinclozolin results in increased modulation of biological quality in another organism] which results in increased regulation of DNA-templated transcription] which results in decreased expression of HSD3B1 mRNA, in Testis (PMID 32827888)
- [[vinclozolin results in increased modulation of biological quality in another organism] which results in increased regulation of DNA-templated transcription] which results in decreased expression of STAR mRNA, in Testis (PMID 32827888)
- [[vinclozolin results in increased modulation of biological quality in another organism] which results in increased regulation of DNA-templated transcription] which results in decreased spermatogenesis, in Testis (PMID 32827888)
- [[vinclozolin results in increased modulation of biological quality in another organism] which results in increased regulation of DNA-templated transcription] which results in increased expression of CASP3 mRNA, in Testis (PMID 32827888)
- [[vinclozolin results in increased modulation of biological quality in another organism] which results in increased regulation of DNA-templated transcription] which results in increased expression of SPO11 mRNA, in Testis (PMID 32827888)
- [[vinclozolin results in increased modulation of biological quality in another organism] which results in increased regulation of DNA-templated transcription] which results in increased expression of STRA8 mRNA, in Testis (PMID 32827888)
- [[vinclozolin results in increased modulation of biological quality in another organism] which results in increased regulation of DNA-templated transcription] which results in increased expression of TP53 mRNA, in Testis (PMID 32827888)
- vinclozolin results in increased negative regulation of multicellular organism growth, in Body Regions (PMID 31682807)
- vinclozolin results in increased negative regulation of organ growth, in Epididymis (PMID 32827888)
- [Genistein co-treated with vinclozolin] results in increased negative regulation of testosterone biosynthetic process, in Testis (PMID 32827888)
- vinclozolin results in increased piRNA processing, in Ovarian Follicle, Granulosa Cells (PMID 30207508)
- vinclozolin results in increased positive regulation of ERK1 and ERK2 cascade, in Liver, Epithelial Cells, Cell Line (PMID 27413106)
- vinclozolin results in increased positive regulation of estradiol secretion, in Serum (PMID 25929820)
- vinclozolin results in increased positive regulation of p38MAPK cascade, in Liver, Epithelial Cells, Cell Line (PMID 27413106)
- vinclozolin inhibits the reaction [Testosterone results in increased positive regulation of protein import into nucleus], in Ameloblasts, Cell Line (PMID 27684650)
- vinclozolin inhibits the reaction [[Testosterone results in increased positive regulation of protein import into nucleus] which affects the localization of AR protein], in Ameloblasts, Cell Line (PMID 27684650)
- vinclozolin results in decreased positive regulation of testosterone secretion, in Serum (PMID 25929820)
- vinclozolin affects regulation of DNA methylation, in Embryonic Germ Cells (PMID 26677731)
- Genistein promotes the reaction [vinclozolin affects sensory perception of sweet taste] (PMID 23410115)
- vinclozolin affects sensory perception of sweet taste (PMID 23410115)
- vinclozolin promotes the reaction [Genistein affects sensory perception of sweet taste] (PMID 23410115)
- vinclozolin results in decreased spermatogenesis, in Testis (PMID 32827888)
